A human signalling or metabolic network element (an asterisk marks a variant)

Definition
TSHB -> TSHR -> GNAS -> ADCY -> cAMP -> PKA -> (TTF1,TTF2,PAX8,CREB) => TG

Steps
(1) TSHB activates TSHR.
(2) TSHR activates GNAS.
(3) GNAS activates ADCY (ADCY1, ADCY2, ADCY3, ADCY4, ADCY5, ADCY6, ADCY7, ADCY8, ADCY9).
(4) ADCY leads to cAMP (3', 5'-Cyclic AMP).
(5) cAMP activates PKA (PRKACA+PRKACB+PRKACG).
(6) PKA activates (TTF1,TTF2,PAX8,CREB) (TTF1, TTF2, PAX8, CREB3, CREB1, ATF2, ATF6B, CREB3L4, ATF4, CREB3L2, CREB3L3, CREB3L1, CREB5).
(7) (TTF1,TTF2,PAX8,CREB) induces expression of TG.

Metabolites
  3',5'-Cyclic AMP (C00575)

Genes
  TSHB; thyroid stimulating hormone subunit beta (GeneID 7252)
  TSHR; thyroid stimulating hormone receptor (GeneID 7253)
  GNAS; GNAS complex locus (GeneID 2778)
  ADCY1; adenylate cyclase 1 (GeneID 107)
  ADCY2; adenylate cyclase 2 (GeneID 108)
  ADCY3; adenylate cyclase 3 (GeneID 109)
  ADCY4; adenylate cyclase 4 (GeneID 196883)
  ADCY5; adenylate cyclase 5 (GeneID 111)
  ADCY6; adenylate cyclase 6 (GeneID 112)
  ADCY7; adenylate cyclase 7 (GeneID 113)
  ADCY8; adenylate cyclase 8 (GeneID 114)
  ADCY9; adenylate cyclase 9 (GeneID 115)
  PRKACA; protein kinase cAMP-activated catalytic subunit alpha (GeneID 5566)
  PRKACB; protein kinase cAMP-activated catalytic subunit beta (GeneID 5567)
  PRKACG; protein kinase cAMP-activated catalytic subunit gamma (GeneID 5568)
  TTF1; transcription termination factor 1 (GeneID 7270)
  TTF2; transcription termination factor 2 (GeneID 8458)
  PAX8; paired box 8 (GeneID 7849)
  CREB3; cAMP responsive element binding protein 3 (GeneID 10488)
  CREB1; cAMP responsive element binding protein 1 (GeneID 1385)
  ATF2; activating transcription factor 2 (GeneID 1386)
  ATF6B; activating transcription factor 6 beta (GeneID 1388)
  CREB3L4; cAMP responsive element binding protein 3 like 4 (GeneID 148327)
  ATF4; activating transcription factor 4 (GeneID 468)
  CREB3L2; cAMP responsive element binding protein 3 like 2 (GeneID 64764)
  CREB3L3; cAMP responsive element binding protein 3 like 3 (GeneID 84699)
  CREB3L1; cAMP responsive element binding protein 3 like 1 (GeneID 90993)
  CREB5; cAMP responsive element binding protein 5 (GeneID 9586)
  TG; thyroglobulin (GeneID 7038)

This network is TSH-TG signaling pathway.
KEGG network element N00782, Homo sapiens
Type: Reference

Network maps
  TRH-TSH-TH signaling (nt06322)

Pathways
  Thyroid hormone synthesis (hsa04918)

References
  Gillam MP and Kopp P. Genetic defects in thyroid hormone synthesis. Curr Opin Pediatr 13:364-72 (2001) PMID:11717564
  Kohn LD et al. Effects of thyroglobulin and pendrin on iodide flux through the thyrocyte. Trends Endocrinol Metab 12:10-6 (2001) PMID:11137035
  Ohye H and Sugawara M. Dual oxidase, hydrogen peroxide and thyroid diseases. Exp Biol Med (Maywood) 235:424-33 (2010) PMID:20407074
  Calebiro D et al. Imaging of persistent cAMP signaling by internalized G protein-coupled receptors. J Mol Endocrinol 45:1-8 (2010) PMID:20378719
